Flavidin
KEGG compound C10258
Also called: 9,10-Dihydro-5H-phenanthro[4,5-bcd]pyran-2,7-diol

## Properties
Formula: C15H12O3
Exact mass: 240.0786
Mol weight: 240.25

## Classification
Phytochemical compounds > Shikimate / acetate-malonate pathway derived compounds > Stilbenoids > Dihydrophenanthrenes

## Cross-references
CAS: 83924-98-5
PubChem: 12444
ChEBI: 5072
KNApSAcK: C00002881
J-GLOBAL: J193.263B
